ZNF404 (Homo sapiens): relations recorded in Comparative Toxicogenomics Database
Pathway Commons computed the links between genes from records about chemicals. Many just mean that two genes share a chemical or a treatment in the cited papers.

ZNF404 is affected by CGP 52608 [PMID 28238834]; Copper [PMID 20971185]; aflatoxin M1 [PMID 30928695]; benzo[a]pyrene [PMID 22316170, 27901495]; bisphenol A [PMID 31601247]; cadmium atom [PMID 24376830]; copper(II) sulfate [PMID 19549813]; cyclosporin A [PMID 20106945]; entinostat [PMID 27188386]; ethanol [PMID 23378141]; folic acid [PMID 23378141]; fulvestrant [PMID 31601247]; methylarsonous acid [PMID 23487506]; nickel atom [PMID 24768652, 25583101].
ZNF404 is in a complex with RORA.